# Nucleoplasm;Plasma membrane;Vesicles
Organism: Homo sapiens
Source: HPA subcellular, additional location

Members (2):
1. BLVRB, C12orf60